A glycan

Properties:
* Mass: 1842.6
* Composition: (GlcNAc)1 (Man)10

This glycan is (GlcNAc)1 (Man)10.
KEGG glycan G00790
